MNXR139341: ethanol:cytochrome c oxidoreductase

Reaction: ethanol (MNXM1108092) + 2 Ferricytochrome c (MNXM731952) = 2 H(+) (MNXM1) + 2 Ferrocytochrome c (MNXM731957) + acetaldehyde (MNXM75)
Mass and charge balanced.
Compounds:
- ethanol (MNXM1108092; chebi:16236), C2H6O, charge 0, SMILES CCO
- Ferricytochrome c (MNXM731952; keggC:C00125), C42H44FeN8O8S2*4, charge 1, SMILES [*]NC(=O)[C@H](CSC(C)C1=C(C)/C2=C/C3=C(C(C)SC[C@H](NC([*])=O)C(=O)N[*])C(C)=C4/C=C5\N=C(/C=C6C(/CCC(=O)O)=C(C)/C(=C/C1=N2)N/6[Fe+]N43)C(CCC(=O)O)=C5C)NC([*])=O
- H(+) (MNXM1; mnx:PROTON), H, charge 1, SMILES [H+]
- Ferrocytochrome c (MNXM731957; keggC:C00126), C42H44FeN8O8S2*4, charge 0, SMILES [*]NC(=O)[C@H](CSC(C)C1=C(C)/C2=C/C3=C(C(C)SC[C@H](NC([*])=O)C(=O)N[*])C(C)=C4/C=C5\N=C(/C=C6C(/CCC(=O)O)=C(C)/C(=C/C1=N2)N/6[Fe]N43)C(CCC(=O)O)=C5C)NC([*])=O
- acetaldehyde (MNXM75; chebi:15343), C2H4O, charge 0, SMILES CC=O
EC numbers: 1.1.2.8 (alcohol dehydrogenase (cytochrome c))

The same reaction in each source database:
- KEGG R05198 (ethanol:cytochrome c oxidoreductase): Ethanol + 2 Ferricytochrome c <=> 2 Ferrocytochrome c + Acetaldehyde + 2 H+
